MNXR165502: S-adenosyl-L-methionine:unsaturated-phospholipid methyltransferase (cyclizing)

Reaction: S-adenosyl-L-homocysteine + H(+) + a 1-acyl-2-(9-cyclopronane)-acyl-sn-glycero-3-phospholipid = S-adenosyl-L-methionine + a 1-acyl-2-(9Z)-enoyl-sn-glycero-3-phospholipid
Mass and charge balanced.
Compounds:
- S-adenosyl-L-homocysteine (MNXM1102167; chebi:57856), C14H20N6O5S, charge 0, SMILES NC1=NC=NC2=C1N=CN2[C@@H]1O[C@H](CSCC[C@H]([NH3+])C(=O)[O-])[C@@H](O)[C@H]1O
- H(+) (MNXM1; mnx:PROTON), H, charge 1, SMILES [H+]
- a 1-acyl-2-(9-cyclopronane)-acyl-sn-glycero-3-phospholipid (MNXM732363; chebi:76594), C15H23O8P*3, charge -1, SMILES [*]OP(=O)([O-])OC[C@@H](COC([*])=O)OC(=O)CCCCCCCC1CC1[*]
- S-adenosyl-L-methionine (MNXM1363767; chebi:59789), C15H23N6O5S, charge 1, SMILES C[S+](CC[C@H]([NH3+])C(=O)[O-])C[C@H]1O[C@@H](N2C=NC3=C2N=CN=C3N)[C@H](O)[C@@H]1O
- a 1-acyl-2-(9Z)-enoyl-sn-glycero-3-phospholipid (MNXM727651; chebi:76593), C14H21O8P*3, charge -1, SMILES [*]/C=C\CCCCCCCC(=O)O[C@H](COC([*])=O)COP(=O)([O-])O[*]
EC numbers: 2.1.1.79 (cyclopropane-fatty-acyl-phospholipid synthase)

The same reaction in each source database:
- Rhea 11988: a 1-acyl-2-(9Z)-enoyl-sn-glycero-3-phospholipid + S-adenosyl-L-methionine = a 1-acyl-2-(9-cyclopronane)-acyl-sn-glycero-3-phospholipid + S-adenosyl-L-homocysteine + H(+)
- ModelSEED rxn17437 (S-adenosyl-L-methionine:unsaturated-phospholipid methyltransferase (cyclizing); 2.1.1.79-RXN.c; CFA synthase; cyclopropane fatty acid synthase; cyclopropane fatty acid synthetase; cyclopropane synthase; cyclopropane synthetase; cyclopropane-fatty-acyl-phospholipid synthase; unsaturated-phospholipid methyltransferase): S-Adenosyl-L-methionine + Phospholipid-Olefinic-Fatty-Acids = S-Adenosyl-homocysteine + H+ + Phospholipid-Cyclopropane-Fatty-Acids
- ModelSEED rxn17438 (S-adenosyl-L-methionine:unsaturated-phospholipid methyltransferase (cyclizing); 2.1.1.79-RXN.p; CFA synthase; cyclopropane fatty acid synthase; cyclopropane fatty acid synthetase; cyclopropane synthase; cyclopropane synthetase; cyclopropane-fatty-acyl-phospholipid synthase; unsaturated-phospholipid methyltransferase): S-Adenosyl-L-methionine + Phospholipid-Olefinic-Fatty-Acids = S-Adenosyl-homocysteine + H+ + Phospholipid-Cyclopropane-Fatty-Acids
- ModelSEED rxn37910 (2.1.1.79-RXN.d; CFA synthase; S-adenosyl-L-methionine:unsaturated-phospholipid methyltransferase (cyclizing); cyclopropane fatty acid synthase; cyclopropane fatty acid synthetase; cyclopropane synthase; cyclopropane synthetase; cyclopropane-fatty-acyl-phospholipid synthase; unsaturated-phospholipid methyltransferase): S-Adenosyl-L-methionine + Phospholipid-Olefinic-Fatty-Acids = S-Adenosyl-homocysteine + H+ + Phospholipid-Cyclopropane-Fatty-Acids
- ModelSEED rxn37911 (2.1.1.79-RXN.n; CFA synthase; S-adenosyl-L-methionine:unsaturated-phospholipid methyltransferase (cyclizing); cyclopropane fatty acid synthase; cyclopropane fatty acid synthetase; cyclopropane synthase; cyclopropane synthetase; cyclopropane-fatty-acyl-phospholipid synthase; unsaturated-phospholipid methyltransferase): S-Adenosyl-L-methionine + Phospholipid-Olefinic-Fatty-Acids = S-Adenosyl-homocysteine + H+ + Phospholipid-Cyclopropane-Fatty-Acids
